Networks of interactions between the genes affected by the production of sfRNA in ZIKV infection of human brain organoids
Noncoding RNA of Zika Virus Affects Interplay between Wnt-Signaling and Pro-Apoptotic Pathways in the Developing Brain Tissue. Andrii Slonchak, et al. Viruses. 2023 May;15(5). PMC10222578, F5

Networks of interactions between the genes affected by the production of sfRNA in ZIKV infection of human brain organoids. Genes associated with each enriched functional category shown in Figure 5A were used to reconstruct the networks of genetic, physical, and pathway interactions. Nod sizes indicate betweenness centrality, the logFC values are for ((WT−Mock) − (Mut−Mock)) contrast.

Possible Homo sapiens genes, matched automatically to the figure's text: LEF1, NIN, ACVRL1, MRGPRD, RAB43, BSND, COPS6, ADGRA1, EBP, EGR2, MDK, TMOD2, SLC16A11, CA11, JUNB, KRAS, CDKN1A, CDK4, CCND2, OSR1, TNFRSF10D, MCM10, MCL1, POU4F1, CCND3, HP, VEGFA, DLG2, SLC4A10, DCX, TASOR, APOB, CXCL1, GAL, PCDHA2, SESN2, PERP, FAS, MBD4, TMX1, NGF, HADH, RARB, BAG3, PAX7, HTATIP2, MYDGF, CRYGC, ALDOA, ADAMTS20, PARP3, H1-1, CHAF1B, USP13, H2BC8, UBR2, PRMT6, F3
